Organism: Homo sapiens
Source: DEPOD

Protein substrates and sites (1):
- CTNND1 (catenin delta 1): (in vitro and in vivo); PMID 10753936

Phosphatase: PTPRM (protein tyrosine phosphatase receptor type M)
